two-component system, sensor histidine kinase HptS
KEGG ortholog K25212
Symbol: hptS
EC: 2.7.13.3

## Pathways
  Two-component system (map02020)
